Transcription factor: Pura (purine rich element binding protein A)
Species: Mus musculus
Database: TRRUST v2
Content: regulatory links found by sentence-based text mining and checked by hand

Repressed targets (1):
- E2f1 (E2F transcription factor 1): PMID 10597240

Targets, direction not stated (1):
- Mbp (myelin basic protein): PMID 10457364
